decabromobiphenyl ether
Danio rerio, Comparative Toxicogenomics Database, MeSH C010902

Decabromobiphenyl ether results in increased expression of mRNA:
- ablim3, abraa, aclyb, acot9.1, acsl4b, acss1, actb2, actc1b, adat2, adka, adprhl1, adss1, aifm2, aldoab, alkbh2, alpk2, alpk3a, ampd1, ampd3b, ankar, ankrd33ab, ankrd9, anxa1a, aqp8a.1, arg2, arhgap31, arih1l, arl8bb, asb10, asb2a.1, asic1c, aspa, aste1a, atad5a, atf3, atp1a1a.5, atp2a1, atp2a1l, atp5mc3a, atp8b3, b4galnt3b, bag5, bbox1, bhlhe40, bmp8a, btg2, btr22, c1qtnf12, ca4c, cacng6a, calcoco2, calhm2.1, calhm6, cand2, casp3b, cast, cavin1b, cbln8, cbx6a, ccdc106b, ccdc157, ccdc90b, ccn1, ccr9a, ccser1, CD207, cdnf, cebpb, celsr1a, ces3, ch25h, chrm5b, chrnb1, cica, cmtm7, cnnm2a, col12a1a, coq10b, crtc1b, csrnp1b, cwc22, cyp24a1, cyp2aa11, cyp2ad6, cyth1a, dapk1, dennd5a, desma, dhrs13a.2, dmgdh, dmrt1, dnaaf1, dpysl5b, dtx1, dusp1, dusp3b, efnb2a, egr1, egr2a, egr2b, ehmt1b, ela3l, eml1, epas1a, epcam, ephb1, erbb3b, ercc6l, f3a, f3b, fam217ba, fbxo22, fbxo32, fech, fgd, fgf23, fhl2b, figla, fosab, fosb, foxf2a, foxl2a, fras1, ftr11, g6pc1b, gadd45ab, gadd45ba, gadd45bb, garnl3, gba3, gfpt1, ghra, gipr, gja4, gls2b, gpib, guca1d, gxylt1b, gyg1b, hacd1, haus6, hbegfa, hbl4, henmt1, hhatlb, hmox2a, hnmt, HNRNPUL2, hoxb1a, hoxc12b (PMID 24317228)
- hoxd4a, hspa13, hspb11, hspb9, ier2a, ikbke, il1b, il1rapl2, il4r.1, inppl1a, iqch, itga11b, ITGB1BP2, itgb7, itih5, itpr2, jak3, jarid2b, jdp2b, jph2, junba, junbb, katnal2, kcna1a, kcna4, kcnc1a, kcnh5a, kcnj2b, kcnmb2a, kctd2, klf2a, klf2b, klhl31, kmo, kpna6, l3mbtl3, lama2, lamb2, large2, ldb2a, ldb3a, ldb3b, lifra, lifrb, lig3, lipt2, lmbrd2a, lrp1ba, lrrc30a, lrrc31, mafk, map3k3, mark1, mars2, mcm3l, mgat1b, mhc1zfa, midn, mlxip, mmp16b, mnx2a, mrps18c, mustn1b, mybpc2b, myh6, myl1, mylpfa, myod1, myoz1a, myoz1b, myoz2a, naf1, nap1l4b, napga, ncam1b, ncana, nckap1, neb, nfil3-4, nfil3-6, nfkbiaa, nicn1, nkx1-2a, nkx2-5, nlrc5, nmt1b, npas4a, nr2f2, nr4a1, nr4a3, nrap, nsmaf, nwd1, odf2a, ophn1, or70a16, or71al2, or90d3, osbpl1a, pabpn1l, parvab, pax1a, pbx3a, pcgf5b, pcxa, pde3a, pdk2b, pgbd5, phex, pias1b, pip5k1ca, PKN2, pld3, plecb, plk2b, plscr3a, pmp22b, pnp5a, pnpla6, pon1, ppp1r27b, prkacbb, prkcaa, prkcq, prkg2, prrg3, ptch1, ptger4c, ptgs2a, ptgs2b, pth1b, ptprq, pygma, rab11fip4a, rab43, ralgapb, rasgrp4, rcor3, rfx5, rgcc, rgs12a, rgs13a, rgs2, rhcga, rictorb, rilpl1, rnf207b, rnf217, rps6ka1, rps6ka3b (PMID 24317228)
- rps6kal, rsf1a, rtn2b, ryr1b, sema6cb, sema6d, setx, sfxn3, sgk1, sh3bgr, sh3bp2, sh3bp4, sh3d19, shc2, sik1, six4b, slc25a51a, slc35e3, slc38a4, slc44a2, smyd1a, sntb2, sobpb, socs3a, soul2, sp7, spef2, srd5a1, srlb, st3gal8, st6gal2b, st8sia5, stard10, stat3, stim1a, styxl1, styxl2, svopl, taf4b, tagln2, tas2r201.1, tax1bp1a, tbx15, tbx18, tbx3a, tcap, tctn1, tdo2b, tecpr1a, tesca, tgfb1a, thbs1b, ticam1, tk2, tlr5b, tmc4, tmem150aa, tmem234, tmod4, tmprss12, tmprss4a, tnfa, tnfb, tnni1c, tnni2a.4, tnni4b.2, tpm4b, tpmt.2, trim55b, trnau1apb, ttc14, ttc27, ttll9, ttn.1, ttn.2, tub, txlnba, txlnbb, tyr, ugt5a5, uroc1, usp28, vangl2, vgll4b, vtg4, vwa5b1, wnt2ba, wnt5b, xaf1, xk, ythdf1, zbtb12.2, zbtb43, ZFP36, znf319b, znf609b, znf704 (PMID 24317228)

Decabromobiphenyl ether results in decreased expression of mRNA:
- abcf2a, abracl, aebp2, agpat4, anln, araf, armc1, asns, astn1, atg4da, atp2a2b, c1qa, cacnb1, ccna2, ccnb1, cdc20, cdk1, celf1, ckmt2a, cks1b, coil, crygm2b, cyp8b1.1, dclk1a, dct, ddx39b, dnase1l1l, dscc1, e2f8, eif4a1a, eif4e1c, ewsr1a, exosc6, fabp1b.1, fkbp5, frem3, galr1a, gnat1, gnb3b, gngt2a, gnrh3, gnrhr4, gpx7, grk6, HBZ, hoxa9a, inaa, incenp, inhbb, josd2, kera, kif11, kpna2, lss, lta4h, mad2l1bp, mapk4, mb, mgme1, mier1b, mis12, muc5.2, ncapd3, ndc80, nek2, neu3.3, nmrk2, npffl, nr1d2a, odc1, opn1lw1, opn1mw2, orc6, otos, pdia4, pdlim3b, pdss2, pfkfb4b, phkg1a, pif1, pik3r3a, pitpnaa, polq, ptcd2, rbks, rgra, rgrb, rilpl2, rimkla, rlbp1b, rnft1, rom1b, rpe65a, rpl36, scarb2a, scpep1, selenou1b, shisa4, slc13a4, slc16a3b, slc49a3, spc24, st6galnac2, stra6, tes, tfa, tgfb1a, them4, tm6sf2b, tmem54b, tp63, tpbgl, ttc38, ttll4, uhrf1, umps, unc13d, urad, xrcc6, zp2l1 (PMID 24317228)

Interactions in context:
- [pentabromodiphenyl ether co-treated with 2,2',4,4'-tetrabromodiphenyl ether co-treated with decabromobiphenyl ether co-treated with octabromodiphenyl ether DE-79] results in increased cleavage of CASP3 protein (PMID 39490620)
- [pentabromodiphenyl ether co-treated with 2,2',4,4'-tetrabromodiphenyl ether co-treated with decabromobiphenyl ether co-treated with octabromodiphenyl ether DE-79] results in decreased expression of SV2A protein (PMID 39490620)

Effects on cell and tissue processes:
- [pentabromodiphenyl ether co-treated with 2,2',4,4'-tetrabromodiphenyl ether co-treated with decabromobiphenyl ether co-treated with octabromodiphenyl ether DE-79] results in increased apoptotic process (PMID 39490620)
- [[pentabromodiphenyl ether co-treated with 2,2',4,4'-tetrabromodiphenyl ether co-treated with decabromobiphenyl ether co-treated with octabromodiphenyl ether DE-79] affects larval development] which affects eye development, in Embryo, Nonmammalian, Eye (PMID 39490620)
- [pentabromodiphenyl ether co-treated with 2,2',4,4'-tetrabromodiphenyl ether co-treated with decabromobiphenyl ether co-treated with octabromodiphenyl ether DE-79] affects hatching, in Embryo, Nonmammalian (PMID 39490620)
- [[pentabromodiphenyl ether co-treated with 2,2',4,4'-tetrabromodiphenyl ether co-treated with decabromobiphenyl ether co-treated with octabromodiphenyl ether DE-79] affects larval development] which affects head development, in Embryo, Nonmammalian, Head (PMID 39490620)
- [pentabromodiphenyl ether co-treated with 2,2',4,4'-tetrabromodiphenyl ether co-treated with decabromobiphenyl ether co-treated with octabromodiphenyl ether DE-79] affects larval development, in Embryo, Nonmammalian, Head (PMID 39490620)
- [pentabromodiphenyl ether co-treated with 2,2',4,4'-tetrabromodiphenyl ether co-treated with decabromobiphenyl ether co-treated with octabromodiphenyl ether DE-79] affects larval development, in Embryo, Nonmammalian, Eye (PMID 39490620)
- [pentabromodiphenyl ether co-treated with 2,2',4,4'-tetrabromodiphenyl ether co-treated with decabromobiphenyl ether co-treated with octabromodiphenyl ether DE-79] affects larval development, in Embryo, Nonmammalian, Spine (PMID 39490620)
- [[pentabromodiphenyl ether co-treated with 2,2',4,4'-tetrabromodiphenyl ether co-treated with decabromobiphenyl ether co-treated with octabromodiphenyl ether DE-79] affects larval development] which affects skeletal system development, in Embryo, Nonmammalian, Spine (PMID 39490620)
- [pentabromodiphenyl ether co-treated with 2,2',4,4'-tetrabromodiphenyl ether co-treated with decabromobiphenyl ether co-treated with octabromodiphenyl ether DE-79] results in decreased larval locomotory behavior, in Embryo, Nonmammalian (PMID 39490620)
- [pentabromodiphenyl ether co-treated with 2,2',4,4'-tetrabromodiphenyl ether co-treated with decabromobiphenyl ether co-treated with octabromodiphenyl ether DE-79] results in decreased neuromuscular junction, in Neuromuscular Junction (PMID 39490620)
- [pentabromodiphenyl ether co-treated with 2,2',4,4'-tetrabromodiphenyl ether co-treated with decabromobiphenyl ether co-treated with octabromodiphenyl ether DE-79] results in increased neuron death, in Somites, Neurons (PMID 39490620)
- [pentabromodiphenyl ether co-treated with 2,2',4,4'-tetrabromodiphenyl ether co-treated with decabromobiphenyl ether co-treated with octabromodiphenyl ether DE-79] results in decreased neuron projection development, in Tail, Neurons (PMID 39490620)
- decabromobiphenyl ether affects thyroid hormone generation, in Tissues (PMID 31188578)
- [decabromobiphenyl ether affects thyroid hormone generation] which results in decreased abundance of Thyroxine, in Tissues (PMID 31188578)
- [decabromobiphenyl ether affects thyroid hormone generation] which results in increased abundance of Triiodothyronine, in Tissues (PMID 31188578)
